Curated chemical-gene interactions, Comparative Toxicogenomics Database
Organism: Caenorhabditis elegans

The compound results in increased expression of mRNA:
- cyp-14A3, gpx-6, gst-4 (PMID 33159585)

The compound affects the localization of protein:
- daf-16, skn-1 (PMID 33159585)

The compound affects the expression of mRNA:
- cyp-37A1 (PMID 33159585)

The compound results in decreased expression of mRNA:
- sod-3 (PMID 33159585)

Interactions in context:
- BUS-5 protein affects the reaction [the compound affects the expression of CYP-37A1 mRNA] (PMID 33159585)
- BUS-5 protein affects the reaction [the compound results in decreased expression of SOD-3 mRNA] (PMID 33159585)
- BUS-5 protein affects the reaction [the compound results in increased expression of CYP-14A3 mRNA] (PMID 33159585)
- BUS-5 protein affects the reaction [the compound results in increased expression of GPX-6 mRNA] (PMID 33159585)
- BUS-5 protein affects the reaction [the compound results in increased expression of GST-4 mRNA] (PMID 33159585)
- BUS-5 protein affects the susceptibility to the compound (PMID 33159585)

Effects on cell and tissue processes:
- [BUS-5 protein affects cellular response to chemical stimulus] which affects the susceptibility to the compound, in Body Regions (PMID 33159585)
- BUS-5 protein affects the reaction [the compound results in decreased multicellular organismal reproductive process] (PMID 33159585)
- the compound results in decreased multicellular organismal reproductive process (PMID 33159585)
- BUS-5 protein affects the reaction [the compound results in decreased reproduction] (PMID 33159585)
- the compound results in decreased reproduction (PMID 33159585)

Compound: orange oil (MeSH C087245)
